CARMIL1 (Homo sapiens): relations recorded in Comparative Toxicogenomics Database

CARMIL1 is affected by (-)-epigallocatechin 3-gallate [PMID 22079256]; 17beta-hydroxy-5alpha-androstan-3-one [PMID 29581250]; 2,2',4,4'-Tetrabromodiphenyl ether [PMID 31675489]; 2,3,7,8-tetrachlorodibenzodioxine [PMID 20702594, 22298810, 26377647]; 2,4,6-tribromophenol [PMID 31675489]; 2,4-dibromophenyl 2,4,6-tribromophenyl ether [PMID 31675489]; 3,3',5,5'-tetrabromobisphenol A [PMID 31675489]; Arsenic [PMID 25304211]; FR900359 [PMID 37730182]; N(alpha)-methyl-L-tryptophan [PMID 31054353]; aflatoxin B1 [PMID 27153756, 30157460]; all-trans-retinoic acid [PMID 33167477]; aristolochic acid A [PMID 33212167]; benzo[a]pyrene [PMID 19770486, 20064835, 27901495, 30157460]; benzo[a]pyrene diol epoxide I [PMID 19150397, 20018196]; bisphenol A [PMID 31675489]; bisphenol F [PMID 31601247]; butanal [PMID 26079696]; caffeine [PMID 35688186]; calcitriol [PMID 21592394]; clothianidin [PMID 31626844]; coumarin [PMID 35688186]; cytarabine [PMID 21198554]; deguelin [PMID 33512557]; ethyl methanesulfonate [PMID 23649840].
CARMIL1 is affected by formaldehyde [PMID 23649840]; fulvestrant [PMID 31601247]; ivermectin [PMID 32959892]; ketoconazole [PMID 36621641]; methyl methanesulfonate [PMID 23649840]; methylmercury chloride [PMID 28001369]; nickel sulfate [PMID 22714537]; paracetamol [PMID 21420995, 33387578]; picoxystrobin [PMID 33512557]; potassium chromate [PMID 22079256]; silicon dioxide [PMID 25895662]; sodium arsenite [PMID 22714537]; testosterone [PMID 21592394, 21669218]; valproic acid [PMID 23179753, 28001369].